Reaction: beta-D-glucose + 2-O-digalloyl-1,3,4,6-tetra-O-beta-D-galloylglucose = H(+) + 1,2,3,4,6-pentakis-O-galloyl-beta-D-glucose + 1-O-galloyl-beta-D-glucose
Mass and charge balanced.
Compounds:
- beta-D-glucose (MNXM1364060; chebi:15903), C6H12O6, charge 0, SMILES OC[C@H]1O[C@@H](O)[C@H](O)[C@@H](O)[C@@H]1O
- 2-O-digalloyl-1,3,4,6-tetra-O-beta-D-galloylglucose (MNXM8072; metacycM:CPD-8953), C48H36O30, charge 0, SMILES O=C(OC[C@H]1O[C@@H](OC(=O)C2=CC(O)=C(O)C(O)=C2)[C@H](OC(=O)C2=CC(O)=C(O)C(OC(=O)C3=CC(O)=C(O)C(O)=C3)=C2)[C@@H](OC(=O)C2=CC(O)=C(O)C(O)=C2)[C@@H]1OC(=O)C1=CC(O)=C(O)C(O)=C1)C1=CC(O)=C(O)C(O)=C1
- H(+) (MNXM1; mnx:PROTON), H, charge 1, SMILES [H+]
- 1,2,3,4,6-pentakis-O-galloyl-beta-D-glucose (MNXM2901; chebi:145902), C41H31O26, charge -1, SMILES O=C(OC[C@H]1O[C@@H](OC(=O)C2=CC(O)=C([O-])C(O)=C2)[C@H](OC(=O)C2=CC(O)=C(O)C(O)=C2)[C@@H](OC(=O)C2=CC(O)=C(O)C(O)=C2)[C@@H]1OC(=O)C1=CC(O)=C(O)C(O)=C1)C1=CC(O)=C(O)C(O)=C1
- 1-O-galloyl-beta-D-glucose (MNXM726679; chebi:15834), C13H16O10, charge 0, SMILES O=C(O[C@@H]1O[C@H](CO)[C@@H](O)[C@H](O)[C@H]1O)C1=CC(O)=C(O)C(O)=C1

The same reaction in each source database:
- ModelSEED: beta-Glucogallin + Pentagalloyl-beta-D-glucose = beta-D-Glucose + 2-O-digalloyl-1,3,4,6-tetra-O-beta-D-galloylglucose

Names: RXN-8723.c
EC numbers: 2.3.1.-
Source identifiers: ModelSEED rxn25108
MetaNetX MNXR177296
